Plcl2, phospholipase C-like 2 (Rattus norvegicus)

Lipid-related gene in the LIPID MAPS Proteome Database (LMP013203). Gene ID 301173. UniProt F1M324.

Alternate names: inactive phospholipase C-like protein 2;
Map Location: 9q11
EC Number: 3.1.4.11
Catalytic Activity: 1-phosphatidyl-1D-myo-inositol 4,5- bisphosphate + H(2)O = 1D-myo-inositol 1,4,5-trisphosphate + diacylglycerol
Similarity: Contains 1 C2 domain
Similarity: Contains 1 PH domain
Similarity: Contains 1 PI-PLC X-box domain
Similarity: Contains 1 PI-PLC Y-box domain
Similarity: Contains C2 domain
Similarity: Contains Cdomain
Similarity: Contains PH domain
Similarity: Contains PI-PLC X-box domain
Similarity: Contains PI-PLC Y-box domain
GO function: calcium ion binding (IEA); phosphatidylinositol phospholipase C activity (IEA); signal transducer activity (IEA)
GO process: B-1a B cell differentiation (IEA); B cell proliferation involved in immune response (IEA); gamma-aminobutyric acid signaling pathway (IEA); intracellular signal transduction (IEA); lipid catabolic process (IEA); negative regulation of B cell receptor signaling pathway (IEA); positive regulation of receptor binding (IEA); regulation of peptidyl-serine phosphorylation (IEA); regulation of synaptic transmission, GABAergic (IEA)
Domains: C2 domain; EF-hand domain pair; Inactive phospholipase C-like protein 2; PLC-like phosphodiesterase, TIM beta/alpha-barrel domain; Phosphoinositide phospholipase C family; Phospholipase C, phosphatidylinositol-specific , X domain; Phospholipase C, phosphatidylinositol-specific, Y domain; Phospholipase C, phosphoinositol-specific, EF-hand-like; Pleckstrin homology domain; Pleckstrin homology-like domain